A KEGG ortholog group

Pathways:
  RNA polymerase (map03020)

Functional classification:
  KEGG Orthology (KO) > Brite Hierarchies > Protein families: genetic information processing > Transcription machinery
  Transcription machinery > Eukaryotic type > RNA polymerase I system > RNA polymerase I > Pol I specific subunits

Name of this ortholog: DNA-directed RNA polymerase I subunit RPA34
KEGG ortholog K25436
Symbol: POLR1G

Genes in model organisms:
  Homo sapiens (human): POLR1G
  Mus musculus (house mouse): Polr1g
  Rattus norvegicus (rat): Polr1g
  Danio rerio (zebrafish): polr1g

References:
  Yamamoto K et al. Multiple protein-protein interactions by RNA polymerase I-associated factor PAF49 and role of PAF49 in rRNA transcription. Mol Cell Biol 24:6338-49 (2004) doi:10.1128/MCB.24.14.6338-6349.2004
